Reaction: GDP + H(+) + a [protein]-L-asparagine-[(mannosyl)10(N-acetylglucosaminyl)2] (isomer 8A1,2,3,4B1,2,4) = GDP-alpha-D-mannose + Man9GlcNAc2-[protein]  (isomer 9A1,2,3,4B1,3)
Mass and charge balanced.

The same reaction in each source database:
- MetaCyc: GDP-alpha-D-mannose + Man9GlcNAc2-[protein]  (isomer 9A1,2,3,4B1,3) => a [protein]-L-asparagine-[(mannosyl)10(N-acetylglucosaminyl)2] (isomer 8A1,2,3,4B1,2,4) + GDP + H+
- ModelSEED: GDP-mannose + Man-16-Man8GlcNAc2-proteins = GDP + Man10GlcNAc2-proteins

Names: initiation-specific alpha-1,6-mannosyltransferase
EC numbers: 2.4.1.232 (initiation-specific alpha-1,6-mannosyltransferase)
Source identifiers: MetaCyc RXN-18915, ModelSEED rxn45760
MetaNetX MNXR164128
